EC 4.3.1.13: carbamoyl-serine ammonia-lyase (BRENDA)
Reaction: O-Carbamoyl-L-serine + H2O = pyruvate + 2 NH3 + CO2
Class: Lyases > Carbon-nitrogen lyases > Ammonia-lyases
Synonyms: O-carbamoyl-L-serine deaminase, O-carbamoyl-L-serine deaminase (OCS), ammonia-lyase, carbamoylserine, carbamoylserine deaminase

Protein:
- Rattus norvegicus [Cooper 1973]

Natural substrates and products:
- O-Carbamoyl-L-serine -> ?; Rattus norvegicus [Cooper 1973]

Substrates and products:
- O-carbamoyl-L-serine -> pyruvate + 2 NH3 + CO2; Rattus norvegicus [Cooper 1973]
- S-carbamoyl-L-cysteine -> pyruvate + ? (product: 10% pyruvate formation of that towards O-carbamoyl-L-serine); Rattus norvegicus [Cooper 1973]

Cofactors:
- pyridoxal 5'-phosphate (omission leads to 60% decrease of activity); Rattus norvegicus [Cooper 1973]

Inhibitors (-):
- beta-chloro-L-alanine (irreversible); Rattus norvegicus [Cooper 1973]
- L-Albizziin (20 mM, 20% inhibition); Rattus norvegicus [Cooper 1973]
- L-glutamine (20 mM, 60% inhibition); Rattus norvegicus [Cooper 1973]

KM:
- 17 mM for O-Carbamoyl-L-serine; Rattus norvegicus [Cooper 1973]

Specific activity:
- 0.49 µmol/min/mg; Rattus norvegicus [Cooper 1973]

Source tissue:
- liver; Rattus norvegicus [Cooper 1973]

pH optimum:
- 7.8-8.8 (in 0.1 M sodium borate buffer); Rattus norvegicus [Cooper 1973]

Temperature optimum:
- 37 °C (enzyme assay at); Rattus norvegicus [Cooper 1973]

Storage:
- -20°C, no loss of activity after 2 weeks in 20% glycerol containing 0.1 mM pyridoxal 5-phosphate, 1 mM 2-mercaptoethanol and 10 mM potassium phosphate bufer, pH 7.2; Rattus norvegicus [Cooper 1973]

References:
[Cooper 1973] Cooper, A.J.L.; Meister, A. Enzymatic conversion of O-carbamyl-L-serine to pyruvate and ammonia (1973), Biochem. Biophys. Res. Commun., 55, 780-787.